Physiome JSim model: Goldman_0

MODEL NUMBER: 0086 MODEL NAME: Goldman SHORT DESCRIPTION: Model of transmembrane resting potential due to concentration differences in K, Na, and Ca across a membrane with constant conductance for each ion. Note the 0.5 time the Ca conductance to account for the valence of 2. END DETAILED DESCRIPTION: Calculation of steady-state resting potential, EGoldman, due to three ion-selective channel conductances but no Na Pump. Allows changing of concentrations and temperature in order to explore the Nernst and Goldman potential relationships.
Display is set up using log scaling on bottom two panels. Set rateo to a negative rate such as -1 mv/ms to show that Em and Egoldman changes as Ki decreases.
Model accounts for two monovalent cations, K and Na, and one divalent ion, Ca, all driven by their electrochem gradients. Membrane separates 2 regions of fixed concentrations, Iono and Ioni. Solute activities are unity. Currents reach S.S. instantaneously.
Nernst potentials are independent of conductance. Given a single channel conductance about 300 pSiemens; 10^6 chan -> 300 uS. What would be the the current flow at the starting concentrations Ko=5 and Ki=150 mM? Insert suitable concentrations for Ca, e.g. 1e-4 and 2 mM, and for Na, 12 and 144 mM and determine the slopes. See Notes within this .proj file for guidance.
KEY WORDS: Channel Nernst potential, ionic current, gating current, conformational state, Tutorial, Electrophysiology, membrane potential
REFERENCES: Goldman David E. Potential, impedance, and rectification in membranes. J Gen Physiol 27: 37-60, 1943.
Sperelakis N. Origin of the cardiac resting potential. Appendix: Physical principles, derivations, and applications. In: Handbook of Physiology, Sec. 2, The Cardiovascular System. Vol. 1, edited by Berne RM, Sperelakis N, and Geiger SR. Baltimore: Waverly Press, Inc., 1979, pp 187-267.
Hille B. Ion Channels of Excitable Membranes, Third Edition. Sunderland, Massachusetts: Sinauer Associates, 2001, 814 pp. page 19, Figure 1.6
REVISION HISTORY: Written by JBB 5mar11 Revised by BEJ Date: 08mar11: update comments and format.


Rules and equations
- tenfold = loge10 * RTozF
- ENa = RToF * ln(Nao / Nai)
- EGoldman = {RToF * ln((gK * Ki + gNa * Nai + gCa * Cai * 0.5) / (gK * Ko + gNa * Nao + gCa * Cao * 0.5)) * (-1) if Ko > 0 and Ki > 0 and Nao > 0 and Nai > 0 and Cao > 0 and Cai > 0; otherwise 0}
- ECa = RToF * ln(Cao / Cai) * 0.5
- d(Ki)/dt = {ratei if Ki > 0; otherwise 0}
- d(Ko)/dt = {rateo if Ko > 0; otherwise 0}
- EK = RToF * ln(Ko / Ki)
- RT = R * Temp
- RToF = 1000 * RT / Farad
- boltzg = 0.001 * zg * qe / (kB * Temp)
- RTozF = RToF / valence

Parameters
Temp = 310.16 K; rateo = 1 mM/ms; qe = 1.6022e-19 coulomb; Nav = 6.0221e+23; zg = 10; ratei = 1 mM/ms; R = 8.31441 J/(mol*K); Nao = 144 mM; valence = 1; gCa = 3e-07 siemens/cm^2; Nai = 12 mM; Kozero = 5 mM
Ko mM; kB = 1.3807e-23 volt*coulomb*K^-1; Cao = 2.8 mM; Ki mM; loge10 = 2.30259; Cai = 0.0002 mM; gNa = 3e-06 siemens/cm^2; gK = 0.0003 siemens/cm^2; Am = 1 cm^2; Farad = 96484.6 coulomb*mol^-1; Kizero = 150 mM

Initial assignments
- Ki = Kizero
- Ko = Kozero